# N-Acetyldiamine
KEGG compound C02297

Properties:
  Formula: C2H6N2O(CH2)n

Reactions:
  Acetyl-CoA + Alkane-alpha,omega-diamine <=> CoA + N-Acetyldiamine (R03910, EC 2.3.1.57)

Comment:
  Generic compound in reaction hierarchy

Cross-references:
  PubChem: 5352
  ChEBI: 35414
